MNXR199871: L-threonine--[L-threonyl-carrier protein] ligase

Reaction: diphosphate + an L-threonyl-[AntC non-ribosomal peptide synthase] + AMP = L-threonine + an [AntC non-ribosomal peptide synthase] + ATP
Mass and charge balanced.
Compounds:
- diphosphate (MNXM11; chebi:33019), HO7P2, charge -3, SMILES [H]OP(=O)([O-])OP(=O)([O-])[O-]
- an L-threonyl-[AntC non-ribosomal peptide synthase] (MNXM1562949; metacycM:L-threonyl-AntC), C18H33N4O10PS*2, charge 0, SMILES [*]N[C@@H](COP(=O)([O-])OCC(C)(C)[C@@H](O)C(=O)NCCC(=O)NCCSC(=O)[C@@H]([NH3+])[C@@H](C)O)C([*])=O
- AMP (MNXM728294; chebi:456215), C10H12N5O7P, charge -2, SMILES NC1=NC=NC2=C1N=CN2[C@@H]1O[C@H](COP(=O)([O-])[O-])[C@@H](O)[C@H]1O
- L-threonine (MNXM142; chebi:57926), C4H9NO3, charge 0, SMILES C[C@@H](O)[C@H]([NH3+])C(=O)[O-]
- an [AntC non-ribosomal peptide synthase] (MNXM1562700; metacycM:AntC-NRPS), C14H25N3O8PS*2, charge -1, SMILES [*]N[C@@H](COP(=O)([O-])OCC(C)(C)[C@@H](O)C(=O)NCCC(=O)NCCS)C([*])=O
- ATP (MNXM3; chebi:30616), C10H12N5O13P3, charge -4, SMILES NC1=NC=NC2=C1N=CN2[C@@H]1O[C@H](COP(=O)([O-])OP(=O)([O-])OP(=O)([O-])[O-])[C@@H](O)[C@H]1O
EC numbers: 6.2.1.70 (L-threonine--[L-threonyl-carrier protein] ligase)

The same reaction in each source database:
- MetaCyc RXN-23199: L-threonine + an [AntC non-ribosomal peptide synthase] + ATP => an L-threonyl-[AntC non-ribosomal peptide synthase] + AMP + diphosphate
